TGF beta signaling pathway(through TAK1) ( TGF-beta signaling(through TAK1) )

Organism: Homo sapiens
Source: INOH (Pathway Commons 12) MI0018285

Evidence (PubMed): 14687659, 16123807, 15733830, 12359303, 16824734

Contains the pathways:
- p38 cascade ( TGF-beta signaling(through TAK1) )
- JNK cascade ( TGF-beta signaling(through TAK1) )

Steps in order:

Step 1: Binding
Equation: TGFbetaR2 [integral component of plasma membrane] + TGFbeta [extracellular] -> TGFbeta:TGFbetaR2 [plasma membrane]
Where:
  TGFbetaR2 (as a complex) = complex of TGFbetaR2, TGFbetaR2
  TGFbetaR2: any of TGFBR2
  TGFbeta (as a complex) = complex of TGFbeta, TGFbeta
  TGFbeta: any of TGFB3, TGFB2, TGFB1
  TGFbeta:TGFbetaR2 = complex of TGFbeta, TGFbetaR2
Evidence (PubMed): 12359303, 11994497, 16824734, 11752591
Next: step 2

Step 2: Binding
Equation: TGFbeta:TGFbetaR2 [plasma membrane] + TGFbetaR1 [integral component of plasma membrane] -> TGFbeta:TGFbetaR2:TGFbetaR1 [plasma membrane]
Where:
  TGFbetaR1 (as a complex) = complex of TGFbetaR1, TGFbetaR1
  TGFbetaR1: any of TGFBR1
  TGFbeta:TGFbetaR2:TGFbetaR1 = complex of TGFbeta, TGFbeta receptor complex {form 2}
  TGFbeta receptor complex {form 2} = complex of TGFbetaR2, TGFbetaR1
Evidence (PubMed): 12359303, 11994497, 11752591, 16824734
Next: step 3

Step 3: Phosphorylation reaction
Equation: TGFbetaR1 -> TGFbetaR1_p
Compartment: integral component of plasma membrane
Catalyst: TGFbetaR2
Where:
  TGFbetaR1_p = complex of TGFbetaR1_p {phosphorylated}, TGFbetaR1_p {phosphorylated}
Evidence (PubMed): 12359303, 16824734, 11994497, 11752591
Next: step 4

Step 4: Binding
Equation: XIAP [cytosol] + TGFbeta receptor complex {form 1} [integral component of plasma membrane] -> TGFbetaR:XIAP [plasma membrane]
Where:
  XIAP: any of XIAP
  TGFbeta receptor complex {form 1} = complex of TGFbetaR1_p, TGFbetaR2
  TGFbetaR:XIAP = complex of TGFbeta receptor complex {form 1}, XIAP
Evidence (PubMed): 14687659, 12359303, 15733830
Next: step 5

Step 5: Binding
Equation: XIAP [extrinsic component of cytoplasmic side of plasma membrane] + TAB1 [cytosol] -> TGFbetaR:XIAP:TAB1 [plasma membrane]
Where:
  TAB1: any of TAB1
  TGFbetaR:XIAP:TAB1 = complex of TAB1, XIAP, TGFbeta receptor complex {form 1}
Evidence (PubMed): 14687659, 12359303, 15733830
Next: step 6

Step 6: Binding
Equation: TAB1 [extrinsic component of cytoplasmic side of plasma membrane] + TAK1 [cytosol] -> TGFbetaR1:XIAP:TAB1:TAK1 {form 2} [plasma membrane]
Where:
  TAK1: family of Homo sapiens MAP3K7; Caenorhabditis elegans mom-4
  TGFbetaR1:XIAP:TAB1:TAK1 {form 2} = complex of TAK1, TAB1, XIAP, TGFbeta receptor complex {form 1}
Evidence (PubMed): 14687659, 15733830
Next: step 7

Step 7: Activation
Equation: TAK1 -> TAK1_act
Compartment: extrinsic component of cytoplasmic side of plasma membrane
Regulated by: TAB1
Where:
  TAK1_act: family of Homo sapiens MAP3K7; Caenorhabditis elegans mom-4
Evidence (PubMed): 14687659, 16123807, 15733830

Participating genes (sub-pathways included) (20): ATF2, JUN, MAP2K3, MAP2K4, MAP2K6, MAP3K7, MAPK10, MAPK11, MAPK12, MAPK13, MAPK14, MAPK8, MAPK9, TAB1, TGFB1, TGFB2, TGFB3, TGFBR1, TGFBR2, XIAP
Caenorhabditis elegans genes: mom-4